Reaction: beta-D-galactosyl-(1->4)-L-rhamnose:phosphate 1-alpha-D-galactosyltransferase
KEGG reaction R09632

[Equation]
beta-D-Galactosyl-(1->4)-L-rhamnose + Orthophosphate <=> L-Rhamnose + alpha-D-Galactose 1-phosphate

[Compounds]
- Orthophosphate (C00009, H3PO4)
- alpha-D-Galactose 1-phosphate (C00446, C6H13O9P)
- L-Rhamnose (C00507, C6H12O5)
- beta-D-Galactosyl-(1->4)-L-rhamnose (C19758, C12H22O10)

[Substrate-product pairs]
- L-Rhamnose / beta-D-Galactosyl-(1->4)-L-rhamnose (RC00049)

[Enzymes]
- beta-D-galactosyl-(1->4)-L-rhamnose phosphorylase (EC 2.4.1.247)

[Cross-references]
- RHEA: 26477
